Reaction: H+ + NADPH + O2 + 4-Coumaroylshikimate <-> H2O + NADP+ + 5-O-Caffeoylshikimic acid (SABIO-RK)

Arabidopsis thaliana: Acting on paired donors with incorporation of molecular oxygen (EC 1.14), CYP98A3 (O22203). Source: CYP98A3 from Arabidopsis thaliana is a 3'-hydroxylase of phenolic esters, a missing link in the phenylpropanoid pathway (PMID 11429408).
  4-Coumaroylshikimate + NADPH + O2 + H+ => NADP+ + 5-O-Caffeoylshikimic acid + H2O; recombinant; pH 7.4, 28 °C; Km(4-Coumaroylshikimate) 7e-06 ± 1e-06 M, concentration(unknown compound) 3e-09 M, concentration(4-Coumaroylshikimate) 4e-06 to 0.000145 M, kcat/Km(4-Coumaroylshikimate) 1.45e+06 M^-1 s^-1, concentration(NADPH) 0.0006 M, kcat 10.2 ± 0.5 s^-1